Caption: Schematic representation of the flavonoid biosynthetic pathway in apple regulated by MYB10. Flavonoid intermediates (gray boxes) and end products (black boxes) are indicated. Enzymes required for each step are shown in bold uppercase letters (PAL, phenylalanine ammonia lyase; CHS, chalcone synthase; CHI, chalcone isomerase; F3H, flavanone-3β-hydroxylase; FLS, flavonol synthase; GT, unidentified enzyme encoding a glycosyl transferase for flavonol glycone synthesis; DFR, dihydroflavonol-4-reductase (denoted as DFR1 in the text); LAR, leucoanthocyanidin reductase; LDOX, leucoanthocyanidin dioxygenase; ANR, anthocyanidin reductase; UFGT, UDP-glycose:flavonoid-3-O-glycosyltransferase (adapted from []).
Paper: Apple skin patterning is associated with differential expression of MYB10. Adriana Telias, et al. BMC Plant Biol. 2011;11:93-93. PMC3127826, F1
Pathway figure: Schematic representation of the flavonoid biosynthetic pathway in apple regulated by MYB10
